L-proline degradation into L-glutamate: steps and enzymes across species

Class: Amino-acid degradation. Curated in 66 organisms.

Sub-pathway: L-glutamate from L-proline
Step 1 of 2:
- Proline dehydrogenase 1, mitochondrial (EC 1.5.5.2), 7 proteins: L-proline + a quinone = (S)-1-pyrroline-5-carboxylate + a quinol + H(+)
- Bifunctional protein PutA (EC 1.5.5.2, 1.2.1.88), 5 proteins: L-proline + a quinone = (S)-1-pyrroline-5-carboxylate + a quinol + H(+); L-glutamate 5-semialdehyde + NAD(+) + H2O = L-glutamate + NADH + 2 H(+)
- Proline dehydrogenase (EC 1.5.5.2), 3 proteins: L-proline + a quinone = (S)-1-pyrroline-5-carboxylate + a quinol + H(+)
- Hydroxyproline dehydrogenase (EC 1.5.5.3, 1.5.5.2), 2 proteins: trans-4-hydroxy-L-proline + a quinone = (3R,5S)-1-pyrroline-3-hydroxy-5-carboxylate + a quinol + H(+); ubiquinone-10 + trans-4-hydroxy-L-proline = (3R,5S)-1-pyrroline-3-hydroxy-5-carboxylate + ubiquinol-10 + H(+); L-proline + a quinone = (S)-1-pyrroline-5-carboxylate + a quinol + H(+)
- Proline dehydrogenase 2 (EC 1.5.5.2), 2 proteins: L-proline + a quinone = (S)-1-pyrroline-5-carboxylate + a quinol + H(+)
- Proline dehydrogenase 1 (EC 1.5.5.2), 2 proteins: L-proline + a quinone = (S)-1-pyrroline-5-carboxylate + a quinol + H(+)
- Proline dehydrogenase 2, mitochondrial (EC 1.5.5.2), 1 protein: L-proline + a quinone = (S)-1-pyrroline-5-carboxylate + a quinol + H(+)
- Proline dehydrogenase, mitochondrial (EC 1.5.5.2), 1 protein: L-proline + a quinone = (S)-1-pyrroline-5-carboxylate + a quinol + H(+)
Step 2 of 2:
- 1-pyrroline-5-carboxylate dehydrogenase (EC 1.2.1.88), 42 proteins: L-glutamate 5-semialdehyde + NAD(+) + H2O = L-glutamate + NADH + 2 H(+)
- Delta-1-pyrroline-5-carboxylate dehydrogenase, mitochondrial (EC 1.2.1.88), 9 proteins: L-glutamate 5-semialdehyde + NAD(+) + H2O = L-glutamate + NADH + 2 H(+)
- Bifunctional protein PutA (EC 1.5.5.2, 1.2.1.88), 5 proteins: L-proline + a quinone = (S)-1-pyrroline-5-carboxylate + a quinol + H(+); L-glutamate 5-semialdehyde + NAD(+) + H2O = L-glutamate + NADH + 2 H(+)
- 1-pyrroline-5-carboxylate dehydrogenase 2 (EC 1.2.1.88), 2 proteins: L-glutamate 5-semialdehyde + NAD(+) + H2O = L-glutamate + NADH + 2 H(+)
- Delta-1-pyrroline-5-carboxylate dehydrogenase 12A1, mitochondrial (EC 1.2.1.88), 1 protein: (S)-1-pyrroline-5-carboxylate + NAD(+) + 2 H2O = L-glutamate + NADH + H(+)
- Delta-1-pyrroline-5-carboxylate dehydrogenase (EC 1.2.1.88), 1 protein: L-glutamate 5-semialdehyde + NAD(+) + H2O = L-glutamate + NADH + 2 H(+)
- Probable delta-1-pyrroline-5-carboxylate dehydrogenase (EC 1.2.1.88), 1 protein: L-glutamate 5-semialdehyde + NAD(+) + H2O = L-glutamate + NADH + 2 H(+)
- 1-pyrroline-5-carboxylate dehydrogenase 1 (EC 1.2.1.88), 1 protein: L-glutamate 5-semialdehyde + NAD(+) + H2O = L-glutamate + NADH + 2 H(+)
